Pathway: L-tryptophan degradation via pyruvate pathway
Organism: Escherichia coli O81 (strain ED1a)

Class: Amino-acid degradation

Sub-pathway: indole and pyruvate from L-tryptophan
Step 1 of 1: Tryptophanase, gene tnaA (ECED1_4399), UniProt B7N212, EC 4.1.99.1
  L-tryptophan + H2O = indole + pyruvate + NH4(+) [RHEA:19553]
  Cofactors: pyridoxal 5'-phosphate
  Evidence for the pathway: by sequence model
